Relations of Homo sapiens HMGN2P46 in Comparative Toxicogenomics Database, through Pathway Commons

HMGN2P46 is affected by S-(1,2-dichlorovinyl)-L-cysteine [PMID 35811015]; cadmium atom [PMID 24376830]; copper(II) sulfate [PMID 19549813]; fulvestrant [PMID 31601247]; hydrogen peroxide [PMID 20044591]; lipopolysaccharide [PMID 35811015]; sodium arsenite [PMID 34032870].